Tricarboxylic acid cycle in Burkholderia cenocepacia (strain ATCC BAA-245 / DSM 16553 / LMG 16656 / NCTC 13227 / J2315 / CF5610) (Burkholderia cepacia (strain J2315))

Class: Carbohydrate metabolism

Sub-pathway: succinate from succinyl-CoA (ligase route)
Step 1 of 1: Succinate--CoA ligase [ADP-forming] subunit beta, gene sucC (BceJ2315_09460), UniProt B4EBY6, EC 6.2.1.5
  succinyl-CoA + ADP + phosphate => succinate + ATP + CoA [RHEA:17661]
  succinyl-CoA + GDP + phosphate => GTP + succinate + CoA [RHEA:22120]
  Cofactors: Mg(2+)
  Evidence for the pathway: by sequence model
